# aldehyde dehydrogenase
KEGG ortholog K12907
Symbol: phpJ

Reactions catalysed
- Formylphosphonate <=> Phosphonoformate (R08866)

Pathways
- Phosphonate and phosphinate metabolism (map00440)
- Biosynthesis of secondary metabolites (map01110)

References
- Blodgett JA et al. Unusual transformations in the biosynthesis of the antibiotic phosphinothricin tripeptide. Nat Chem Biol 3:480-5 (2007) doi:10.1038/nchembio.2007.9
- Metcalf WW and van der Donk WA. Biosynthesis of phosphonic and phosphinic acid natural products. Annu Rev Biochem 78:65-94 (2009) doi:10.1146/annurev.biochem.78.091707.100215
